Reaction pattern (SMIRKS) and its reactant and product patterns
[#6:6]-[#6:2](=[O:7])-[#6;X4:1]-[#6:5]([#6,#16;A:4])=[O:8]
[#6:1]-[#6:5]([#6,#16;A:4])=[O:8].[#6:6]-[#6:2](-[#8-])=[O:7]

Rule 1,3-Diketone > Ketone + Carboxylate: [#6:6]-[#6:2](=[O:7])-[#6;X4:1]-[#6:5]([#6,#16;A:4])=[O:8]>>[#6:1]-[#6:5]([#6,#16;A:4])=[O:8].[#6:6]-[#6:2](-[#8-])=[O:7]